RPAP1 (RNA polymerase II associated protein 1)
Signalling relations curated in SPIKE. Organism: Homo sapiens.

Interacts with: ILK (Y2H) [PMID 17145710]; CIAO1 (Y2H) [PMID 17145710, 17353931]; MAGEA6 (Y2H) [PMID 17145710, 17353931]; PPP4C (Y2H) [PMID 17145710, 17353931]